manganese tetrakis-(N-methyl-2 pyridyl) porphyrin
Homo sapiens, Comparative Toxicogenomics Database, MeSH C520507

Interactions in context:
- manganese tetrakis-(N-methyl-2 pyridyl) porphyrin inhibits the reaction [Tobacco Smoke Pollution analog results in increased expression of ATF4 mRNA] (PMID 21703327)
- manganese tetrakis-(N-methyl-2 pyridyl) porphyrin inhibits the reaction [Tobacco Smoke Pollution analog results in increased expression of DDIT3 mRNA] (PMID 21703327)
